cinnamate esters biosynthesis

Organism: Arabidopsis thaliana
Source: AraCyc PMN 17

Identifier: PWY-5968
Pathway class: Cinnamate Biosynthesis
References: PMID 17323078, 16668858, 6231280

Summary:
Supporting evidence for this pathway in Arabidopsis thaliana col: Enzyme(s) that catalyzes one or more of the key reactions in this pathway were predicted in Arabidopsis thaliana col. Summary from MetaCyc: Fragaria x ananassa fruits accumulate cinnamoyl glucose esters during fruit ripening. These esters may be the precursors of the extensive secondary metabolites that contribute to aroma and flavor of the fully ripe fruits. These glucosides either serves as storage compounds, activated intermediates or as bioactive defense compounds [PMID 17323078]. In Vanilla planifolia cultures, the induction of UDP-glc;trans cinnamic acid glucosyl-transferase happens after 24 hours after being elicited with kinetin [PMID 16668858]. cinnamoyl-β-D-glucoside is an intermediate in the chlorogenic acid biosynthesis of Ipomoea batatas [PMID 6231280].

Steps:
1. UDP-α-D-glucose + trans-cinnamate => UDP + cinnamoyl-β-D-glucoside (EC 2.4.1.177; CINNAMATE-GLUCOSYLTRANSFERASE-RXN)
   enzyme: cinnamate glucosyltransferase, encoded by UGT84B1 (AT2G23260); evidence: PMID 12445128, 11042207. Note: Out of 10 putative UDP-glucosyltransferases from the Arabidopsis genome, only UGT84B1 showed high activity towards IAA in an in-vitro assay using purified recombinant proteins [PMID 11042207]. This protein was also shown to be able to catalyze the glucosylation of the naturally-occuring 2-cis-abscisate, as well as its 'unnatural' counterpart: (-)-ABA. The significance of the dual glucosylation of this enzyme remains uncertain. When constitutively overexpressed in planta the UGT84B1 gene was shown to be able to disturb IAA homeostasis [PMID 11042207, 12445128].

Genes (1): UGT84B1
